forkhead box protein S
KEGG ortholog K09412
Symbol: FOXS

Functional classification:
* KEGG Orthology (KO) > Brite Hierarchies > Protein families: genetic information processing > Transcription factors
* Transcription factors > Eukaryotic type > Helix-turn-helix > Fork head/winged helix other regulators

Genes in model organisms:
* Homo sapiens (human): FOXS1
* Mus musculus (house mouse): Foxs1
* Rattus norvegicus (rat): Foxs1

References:
* Sato Y et al. Importance of forkhead transcription factor Fkhl18 for development of testicular vasculature. Mol Reprod Dev 75:1361-71 (2008) doi:10.1002/mrd.20888
